Curated chemical-gene interactions, Comparative Toxicogenomics Database
Organism: Bos taurus

Interactions in context:
- CAT protein results in increased oxidation of the compound (PMID 16079130)
- the compound promotes the reaction [gamma-Aminobutyric Acid results in increased activity of [GABRA1 protein binds to GABRB1 protein]] (PMID 14664509)

Compound: catechol (MeSH C034221)
